Measured equilibrium constants and enthalpies of enzyme-catalysed reactions
L-glutamate(aq) = D-glutamate(aq)
  Narrod S.A.; Wood W.A.; Arch. Biochem. Biophys.; 35 462 (1952). Method: enzymatic assay. Buffer: phosphate (0.1 mol dm-3).
  - K' 1, T 310.15 K, pH 6.8, rating B

Thermodynamics of the reactions of glutamate racemase (EC 5.1.1.3), NIST TECRDB.